A biochemical reaction

Equation
S-Adenosyl-L-methionine + Isocorypalmine <=> S-Adenosyl-L-homocysteine + Tetrahydropalmatine

Compounds
  S-Adenosyl-L-methionine (C00019, C15H22N6O5S)
  S-Adenosyl-L-homocysteine (C00021, C14H20N6O5S)
  Tetrahydropalmatine (C02890, C21H25NO4)
  Isocorypalmine (C04118, C20H23NO4)

Substrate-product pairs
  S-Adenosyl-L-methionine / S-Adenosyl-L-homocysteine (RC00003)
  Tetrahydropalmatine / Isocorypalmine (RC00392)

Pathways
  Isoquinoline alkaloid biosynthesis (map00950)
  Biosynthesis of secondary metabolites (map01110)

Name of this reaction: S-adenosyl-L-methionine:5,8,13,13a-tetrahydrocolumbamine 2-O-methyltransferase
KEGG reaction R04077

Enzymes
  tetrahydrocolumbamine 2-O-methyltransferase (EC 2.1.1.89)

Cross-references
  RHEA: 22539
